STAM: innate immunity interactions
Curated in InnateDB. Organism: Homo sapiens.

- STAM interacts with ARRB1 (physical association). pull down, epithelial cell, embryonic kidney cell line, PMID 20505072; affinity chromatography technology, PMID 20505072
- STAM interacts with Stambp (physical association). anti tag coimmunoprecipitation, epithelial cell, cervical cancer cell line, PMID 20159979